(GlcNAc)2 (LFuc)1 (Asn)1
KEGG glycan G10640

[Properties]
Mass: 552.5 (Asn)
Composition: (GlcNAc)2 (LFuc)1 (Asn)1
